bmpr1ab (ZFIN:ZDB-GENE-040912-150)
GO-CAM causal activity model. Organism: Danio rerio.

Annotated activities:
- bmpr1ab acts causally upstream of or within left/right pattern formation [PMID 21980297]
- bmpr1ab acts causally upstream of or within dorsal/ventral pattern formation [PMID 19377468]
- bmpr1ab acts causally upstream of or within cardiac cell fate specification [PMID 22247485]
- bmpr1ab acts causally upstream of or within lymph vessel development [PMID 24608800]
- bmpr1ab acts causally upstream of or within determination of heart left/right asymmetry [PMID 21980297]
- bmpr1ab acts causally upstream of or within BMP signaling pathway [PMID 19377468]